EC 1.5.1.37: FAD reductase (NADH)

Other names: NADH-dependent FAD reductase
Class: Oxidoreductases (EC 1.-.-.-) > Acting on the CH-NH group of donors (EC 1.5.-.-) > With NAD(+) or NADP(+) as acceptor (EC 1.5.1.-)
Reaction catalysed:
- FADH2 + NAD(+) = FAD + NADH + 2 H(+)
Rhea reactions: FADH2 + NAD(+) = FAD + NADH + 2 H(+) (RHEA:30147)
Comments:
- The enzyme from Burkholderia phenoliruptrix can reduce either FAD or flavin mononucleotide (FMN) but prefers FAD.
- Unlike EC 1.5.1.36, the enzyme can not reduce riboflavin.
- The enzyme does not use NADPH as acceptor.
Pathways recorded on its proteins:
- Secondary metabolite biosynthesis (1)
- Sulfur metabolism; dibenzothiophene degradation (1)
- Aromatic compound metabolism (1)
- Aromatic compound metabolism; 4-hydroxyphenylacetate degradation; pyruvate and succinate semialdehyde from 4-hydroxyphenylacetate (1)
- Antibiotic biosynthesis (1)
- Xenobiotic degradation (1)

Swiss-Prot proteins (11 in 11 organisms):
- Aspergillus nidulans (strain FGSC A4 / ATCC 38163 / CBS 112.46 / NRRL 194 / M139) (Emericella nidulans): ndlE (C8VB32)
- Aspergillus oryzae (strain ATCC 42149 / RIB 40) (Yellow koji mold): aoiQ (Q2U888)
- Burkholderia cepacia (Pseudomonas cepacia): tftC (O87008)
- Mycolicibacterium goodii (Mycobacterium goodii): dszD (B6CDL6)
- Penicillium nalgiovense: ngvE (A0A1V6YVX2)
- Pseudomonas aeruginosa (strain ATCC 15692 / DSM 22644 / CIP 104116 / JCM 14847 / LMG 12228 / 1C / PRS 101 / PAO1): hpaC (Q9HWT6)
- Pseudomonas putida (Arthrobacter siderocapsulatus): M4YFG7
- Rhizobium sp. (strain MTP-10005): graD (A1IIX5)
- Streptomyces globisporus: sgcE6 (Q8GME2)
- Trichoderma harzianum (strain CBS 226.95 / KCTC 16976) (Green mold) (Hypocrea lixii): hznE (A0A2T4A5D4)
- Trichoderma reesei (strain QM6a) (Filamentous fungus) (Hypocrea jecorina): dia5 (G0RVB5)
